A drug

Properties:
  Formula: C28H30FN3OS. C4H4O4
  Exact mass: 591.2203
  Mol weight: 591.69

Efficacy:
  Anti-anginal, Antihypertensive

Targets:
  ADRA1
  CACNA1-L

Pathways of the targets:
  Calcium signaling pathway (hsa04020)
  cAMP signaling pathway (hsa04024)
  Neuroactive ligand-receptor interaction (hsa04080)
  Cardiac muscle contraction (hsa04260)
  Adrenergic signaling in cardiomyocytes (hsa04261)
  Vascular smooth muscle contraction (hsa04270)

This drug is Monatepil maleate (JAN/USAN).
KEGG drug D01171

Classification:
  Target-based classification of drugs > G Protein-coupled receptors > Rhodopsin family > Adrenaline > ADRA1
  Target-based classification of drugs > Ion channels > Voltage-gated ion channels > Calcium channels > CACNA1-L

Cross-references:
  CAS: 132046-06-1
  PubChem: 7848234
  LigandBox: D01171
